# CsoR regulon

Organism: Oceanobacillus iheyensis HTE831
Source: RegPrecise 3
Regulator type: Transcription factor
Regulation mode: repressor
Size: 4 genes in 2 operons
Method: comparative genomics reconstruction; positions are relative to the first gene's start codon

Regulated operons:
Operon csoR-copA-copZ
  Sites: ATACCCCAACGAAGTAT at -194 (score 4.6); ATACATTAGGGGGGTAT at -49 (score 5.2)
  csoR (OB1141): Transcriptional repressor of copper utilisation, RcnR family
  copA (OB1142): Copper-translocating P-type ATPase (EC 3.6.3.4)
  copZ (OB1143): Copper insertion chaperone and transporter component
Operon ydhK
  Site: ATACCCCCCTAATGTAT at -128 (score 5.2)
  ydhK (OB1140): Hypothetical protein

Biological process: Copper resistance
Effector: Copper ion, (Cu+)
Regulator family: CsoR
Regulator locus tag: OB1141
Regulog: CsoR - Bacillales
